Pathway: Secondary metabolite biosynthesis
Organism: Paecilomyces divaricatus (Penicillium divaricatum)

Class: Secondary metabolite biosynthesis

Member: Decarboxylase AgnL1, gene AgnL1, UniProt A0A411PQP6, EC 4.1.1.-
  (3R)-atrochrysone 2-carboxylate + H(+) => (3R)-atrochrysone + CO2 [RHEA:64264] PMID:30746079
  Function: Decarboxylase; part of the gene cluster that mediates the biosynthesis of agnestins, dihydroxy-xanthone metabolites (PubMed:30746079). The pathway begins with the assembly and cyclization of atrochrysone thioester by the non-reducing polyketide synthase Agnpks1 (PubMed:30746079). The atrochrysone carboxyl ACP thioesterase AgnL7 then breaks the thioester bond and releases the atrochrysone carboxylic acid as the first enzyme-free intermediate (PubMed:30746079). The decarboxylase AgnL1 then catalyzes the concerted decarboxylation-elimination required to convert atochrysone carboxylic acid into emodin anthrone, which is further oxidized to emodin by the anthrone oxygenase AgnL2 (PubMed:30746079). Emodin then undergoes reduction catalyzed by the oxidoreductase AgnL4 to yield the dihydroquinone tautomer which is the substrate for reduction by the short chain dehydrogenase AgnL6 reduction to produce hydroxyketone, followed by AgnL8 dehydration and likely spontaneous autoxidation to chrysophanol (PubMed:30746079). Baeyer-Villiger oxidation by the oxidase AgnL3 leads to monodictyphenone via cleavage of the C-10/C-10a bond of chrysophanol (PubMed:30746079). Alternative cleavage at the C-4a/C-10 bond of chrysophanol also leads to the formation some cephalone F (PubMed:30746079). Further conversion to agnestins A and B, requires reduction to dihydro-monodictyphenone, oxidation to agnestin C probably via an epoxide, and rearrangement to either agnestin A or agnestin B directly, although agnestin A or agnestin B can also interconvert (PubMed:30746079). Within the cluster, AgnR1 is the only unassigned oxidoreductase present which could be involved in this conversion. However, AgnR1 does not seem to be involved in this step, and thus genes involved in the proposed oxidation/reduction may be located elsewhere on the genome (PubMed:30746079). Further agnestin A derivatives are probably formed by spontaneous decarboxylations, dehydrations and methanolysis reactions (PubMed:30746079).
  Evidence for the pathway: curator inference (PMID:30746079)
Member: Anthrone oxygenase AgnL2, gene AgnL2, UniProt A0A411PQQ5, EC 1.10.3.-
  emodin anthrone + O2 => emodin + H2O + H(+) [RHEA:64268] PMID:30746079
  Location: Membrane; Multi-pass membrane protein
  Function: Anthrone oxygenase; part of the gene cluster that mediates the biosynthesis of agnestins, dihydroxy-xanthone metabolites (PubMed:30746079). The pathway begins with the assembly and cyclization of atrochrysone thioester by the non-reducing polyketide synthase Agnpks1 (PubMed:30746079). The atrochrysone carboxyl ACP thioesterase AgnL7 then breaks the thioester bond and releases the atrochrysone carboxylic acid as the first enzyme-free intermediate (PubMed:30746079). The decarboxylase AgnL1 then catalyzes the concerted decarboxylation-elimination required to convert atochrysone carboxylic acid into emodin anthrone, which is further oxidized to emodin by the anthrone oxygenase AgnL2 (PubMed:30746079). Emodin then undergoes reduction catalyzed by the oxidoreductase AgnL4 to yield the dihydroquinone tautomer which is the substrate for reduction by the short chain dehydrogenase AgnL6 reduction to produce hydroxyketone, followed by AgnL8 dehydration and likely spontaneous autoxidation to chrysophanol (PubMed:30746079). Baeyer-Villiger oxidation by the oxidase AgnL3 leads to monodictyphenone via cleavage of the C-10/C-10a bond of chrysophanol (PubMed:30746079). Alternative cleavage at the C-4a/C-10 bond of chrysophanol also leads to the formation some cephalone F (PubMed:30746079). Further conversion to agnestins A and B, requires reduction to dihydro-monodictyphenone, oxidation to agnestin C probably via an epoxide, and rearrangement to either agnestin A or agnestin B directly, although agnestin A or agnestin B can also interconvert (PubMed:30746079). Within the cluster, AgnR1 is the only unassigned oxidoreductase present which could be involved in this conversion. However, AgnR1 does not seem to be involved in this step, and thus genes involved in the proposed oxidation/reduction may be located elsewhere on the genome (PubMed:30746079). Further agnestin A derivatives are probably formed by spontaneous decarboxylations, dehydrations and methanolysis reactions (PubMed:30746079).
  Evidence for the pathway: curator inference (PMID:30746079)
Member: Baeyer-Villiger oxidase AgnL3, gene AgnL3, UniProt A0A411PQN8, EC 1.-.-.-
  Cofactors: NADPH
  Function: Baeyer-Villiger oxidase; part of the gene cluster that mediates the biosynthesis of agnestins, dihydroxy-xanthone metabolites (PubMed:30746079). The pathway begins with the assembly and cyclization of atrochrysone thioester by the non-reducing polyketide synthase Agnpks1 (PubMed:30746079). The atrochrysone carboxyl ACP thioesterase AgnL7 then breaks the thioester bond and releases the atrochrysone carboxylic acid as the first enzyme-free intermediate (PubMed:30746079). The decarboxylase AgnL1 then catalyzes the concerted decarboxylation-elimination required to convert atochrysone carboxylic acid into emodin anthrone, which is further oxidized to emodin by the anthrone oxygenase AgnL2 (PubMed:30746079). Emodin then undergoes reduction catalyzed by the oxidoreductase AgnL4 to yield the dihydroquinone tautomer which is the substrate for reduction by the short chain dehydrogenase AgnL6 reduction to produce hydroxyketone, followed by AgnL8 dehydration and likely spontaneous autoxidation to chrysophanol (PubMed:30746079). Baeyer-Villiger oxidation by the oxidase AgnL3 leads to monodictyphenone via cleavage of the C-10/C-10a bond of chrysophanol (PubMed:30746079). Alternative cleavage at the C-4a/C-10 bond of chrysophanol also leads to the formation some cephalone F (PubMed:30746079). Further conversion to agnestins A and B, requires reduction to dihydro-monodictyphenone, oxidation to agnestin C probably via an epoxide, and rearrangement to either agnestin A or agnestin B directly, although agnestin A or agnestin B can also interconvert (PubMed:30746079). Within the cluster, AgnR1 is the only unassigned oxidoreductase present which could be involved in this conversion. However, AgnR1 does not seem to be involved in this step, and thus genes involved in the proposed oxidation/reduction may be located elsewhere on the genome (PubMed:30746079). Further agnestin A derivatives are probably formed by spontaneous decarboxylations, dehydrations and methanolysis reactions (PubMed:30746079).
  Evidence for the pathway: experimental (PMID:30746079)
Member: Oxidoreductase AgnL4, gene AgnL4, UniProt A0A411PQN7, EC 1.-.-.-
  Function: Oxidoreductase; part of the gene cluster that mediates the biosynthesis of agnestins, dihydroxy-xanthone metabolites (PubMed:30746079). The pathway begins with the assembly and cyclization of atrochrysone thioester by the non-reducing polyketide synthase Agnpks1 (PubMed:30746079). The atrochrysone carboxyl ACP thioesterase AgnL7 then breaks the thioester bond and releases the atrochrysone carboxylic acid as the first enzyme-free intermediate (PubMed:30746079). The decarboxylase AgnL1 then catalyzes the concerted decarboxylation-elimination required to convert atochrysone carboxylic acid into emodin anthrone, which is further oxidized to emodin by the anthrone oxygenase AgnL2 (PubMed:30746079). Emodin then undergoes reduction catalyzed by the oxidoreductase AgnL4 to yield the dihydroquinone tautomer which is the substrate for reduction by the short chain dehydrogenase AgnL6 reduction to produce hydroxyketone, followed by AgnL8 dehydration and likely spontaneous autoxidation to chrysophanol (PubMed:30746079). Baeyer-Villiger oxidation by the oxidase AgnL3 leads to monodictyphenone via cleavage of the C-10/C-10a bond of chrysophanol (PubMed:30746079). Alternative cleavage at the C-4a/C-10 bond of chrysophanol also leads to the formation some cephalone F (PubMed:30746079). Further conversion to agnestins A and B, requires reduction to dihydro-monodictyphenone, oxidation to agnestin C probably via an epoxide, and rearrangement to either agnestin A or agnestin B directly, although agnestin A or agnestin B can also interconvert (PubMed:30746079). Within the cluster, AgnR1 is the only unassigned oxidoreductase present which could be involved in this conversion. However, AgnR1 does not seem to be involved in this step, and thus genes involved in the proposed oxidation/reduction may be located elsewhere on the genome (PubMed:30746079). Further agnestin A derivatives are probably formed by spontaneous decarboxylations, dehydrations and methanolysis reactions (PubMed:30746079).
  Evidence for the pathway: experimental (PMID:30746079)
Member: Monooxygenase AgnL5, gene AgnL5, UniProt A0A411PQL6, EC 1.-.-.-
  Function: Monooxygenase; part of the gene cluster that mediates the biosynthesis of agnestins, dihydroxy-xanthone metabolites (PubMed:30746079). The pathway begins with the assembly and cyclization of atrochrysone thioester by the non-reducing polyketide synthase Agnpks1 (PubMed:30746079). The atrochrysone carboxyl ACP thioesterase AgnL7 then breaks the thioester bond and releases the atrochrysone carboxylic acid as the first enzyme-free intermediate (PubMed:30746079). The decarboxylase AgnL1 then catalyzes the concerted decarboxylation-elimination required to convert atochrysone carboxylic acid into emodin anthrone, which is further oxidized to emodin by the anthrone oxygenase AgnL2 (PubMed:30746079). Emodin then undergoes reduction catalyzed by the oxidoreductase AgnL4 to yield the dihydroquinone tautomer which is the substrate for reduction by the short chain dehydrogenase AgnL6 reduction to produce hydroxyketone, followed by AgnL8 dehydration and likely spontaneous autoxidation to chrysophanol (PubMed:30746079). Baeyer-Villiger oxidation by the oxidase AgnL3 leads to monodictyphenone via cleavage of the C-10/C-10a bond of chrysophanol (PubMed:30746079). Alternative cleavage at the C-4a/C-10 bond of chrysophanol also leads to the formation some cephalone F (PubMed:30746079). Further conversion to agnestins A and B, requires reduction to dihydro-monodictyphenone, oxidation to agnestin C probably via an epoxide, and rearrangement to either agnestin A or agnestin B directly, although agnestin A or agnestin B can also interconvert (PubMed:30746079). Within the cluster, AgnR1 is the only unassigned oxidoreductase present which could be involved in this conversion. However, AgnR1 does not seem to be involved in this step, and thus genes involved in the proposed oxidation/reduction may be located elsewhere on the genome (PubMed:30746079). Further agnestin A derivatives are probably formed by spontaneous decarboxylations, dehydrations and methanolysis reactions (PubMed:30746079).
  Evidence for the pathway: curator inference (PMID:30746079)
Member: Short chain dehydrogenase AgnL6, gene AgnL6, UniProt A0A411PQN6, EC 1.1.1.-
  Function: Short chain dehydrogenase; part of the gene cluster that mediates the biosynthesis of agnestins, dihydroxy-xanthone metabolites (PubMed:30746079). The pathway begins with the assembly and cyclization of atrochrysone thioester by the non-reducing polyketide synthase Agnpks1 (PubMed:30746079). The atrochrysone carboxyl ACP thioesterase AgnL7 then breaks the thioester bond and releases the atrochrysone carboxylic acid as the first enzyme-free intermediate (PubMed:30746079). The decarboxylase AgnL1 then catalyzes the concerted decarboxylation-elimination required to convert atochrysone carboxylic acid into emodin anthrone, which is further oxidized to emodin by the anthrone oxygenase AgnL2 (PubMed:30746079). Emodin then undergoes reduction catalyzed by the oxidoreductase AgnL4 to yield the dihydroquinone tautomer which is the substrate for reduction by the short chain dehydrogenase AgnL6 reduction to produce hydroxyketone, followed by AgnL8 dehydration and likely spontaneous autoxidation to chrysophanol (PubMed:30746079). Baeyer-Villiger oxidation by the oxidase AgnL3 leads to monodictyphenone via cleavage of the C-10/C-10a bond of chrysophanol (PubMed:30746079). Alternative cleavage at the C-4a/C-10 bond of chrysophanol also leads to the formation some cephalone F (PubMed:30746079). Further conversion to agnestins A and B, requires reduction to dihydro-monodictyphenone, oxidation to agnestin C probably via an epoxide, and rearrangement to either agnestin A or agnestin B directly, although agnestin A or agnestin B can also interconvert (PubMed:30746079). Within the cluster, AgnR1 is the only unassigned oxidoreductase present which could be involved in this conversion. However, AgnR1 does not seem to be involved in this step, and thus genes involved in the proposed oxidation/reduction may be located elsewhere on the genome (PubMed:30746079). Further agnestin A derivatives are probably formed by spontaneous decarboxylations, dehydrations and methanolysis reactions (PubMed:30746079).
  Evidence for the pathway: curator inference (PMID:30746079)
Member: Atrochrysone carboxyl ACP thioesterase AgnL7, gene AgnL7, UniProt A0A411PQM3, EC 3.1.2.-
  (3R)-atrochrysone 2-carbonyl-[ACP] + H2O => (3R)-atrochrysone 2-carboxylate + holo-[ACP] + H(+) [RHEA:64236] PMID:30746079
  Cofactors: Zn(2+)
  Function: Atrochrysone carboxyl ACP thioesterase; part of the gene cluster that mediates the biosynthesis of agnestins, dihydroxy-xanthone metabolites (PubMed:30746079). The pathway begins with the assembly and cyclization of atrochrysone thioester by the non-reducing polyketide synthase Agnpks1 (PubMed:30746079). The atrochrysone carboxyl ACP thioesterase AgnL7 then breaks the thioester bond and releases the atrochrysone carboxylic acid as the first enzyme-free intermediate (PubMed:30746079). The decarboxylase AgnL1 then catalyzes the concerted decarboxylation-elimination required to convert atochrysone carboxylic acid into emodin anthrone, which is further oxidized to emodin by the anthrone oxygenase AgnL2 (PubMed:30746079). Emodin then undergoes reduction catalyzed by the oxidoreductase AgnL4 to yield the dihydroquinone tautomer which is the substrate for reduction by the short chain dehydrogenase AgnL6 reduction to produce hydroxyketone, followed by AgnL8 dehydration and likely spontaneous autoxidation to chrysophanol (PubMed:30746079). Baeyer-Villiger oxidation by the oxidase AgnL3 leads to monodictyphenone via cleavage of the C-10/C-10a bond of chrysophanol (PubMed:30746079). Alternative cleavage at the C-4a/C-10 bond of chrysophanol also leads to the formation some cephalone F (PubMed:30746079). Further conversion to agnestins A and B, requires reduction to dihydro-monodictyphenone, oxidation to agnestin C probably via an epoxide, and rearrangement to either agnestin A or agnestin B directly, although agnestin A or agnestin B can also interconvert (PubMed:30746079). Within the cluster, AgnR1 is the only unassigned oxidoreductase present which could be involved in this conversion. However, AgnR1 does not seem to be involved in this step, and thus genes involved in the proposed oxidation/reduction may be located elsewhere on the genome (PubMed:30746079). Further agnestin A derivatives are probably formed by spontaneous decarboxylations, dehydrations and methanolysis reactions (PubMed:30746079).
  Evidence for the pathway: curator inference (PMID:30746079)
Member: Dehydratase AgnL8, gene AgnL8, UniProt A0A411PQN4, EC 4.2.1.-
  Function: Dehydratase; part of the gene cluster that mediates the biosynthesis of agnestins, dihydroxy-xanthone metabolites (PubMed:30746079). The pathway begins with the assembly and cyclization of atrochrysone thioester by the non-reducing polyketide synthase Agnpks1 (PubMed:30746079). The atrochrysone carboxyl ACP thioesterase AgnL7 then breaks the thioester bond and releases the atrochrysone carboxylic acid as the first enzyme-free intermediate (PubMed:30746079). The decarboxylase AgnL1 then catalyzes the concerted decarboxylation-elimination required to convert atochrysone carboxylic acid into emodin anthrone, which is further oxidized to emodin by the anthrone oxygenase AgnL2 (PubMed:30746079). Emodin then undergoes reduction catalyzed by the oxidoreductase AgnL4 to yield the dihydroquinone tautomer which is the substrate for reduction by the short chain dehydrogenase AgnL6 reduction to produce hydroxyketone, followed by AgnL8 dehydration and likely spontaneous autoxidation to chrysophanol (PubMed:30746079). Baeyer-Villiger oxidation by the oxidase AgnL3 leads to monodictyphenone via cleavage of the C-10/C-10a bond of chrysophanol (PubMed:30746079). Alternative cleavage at the C-4a/C-10 bond of chrysophanol also leads to the formation some cephalone F (PubMed:30746079). Further conversion to agnestins A and B, requires reduction to dihydro-monodictyphenone, oxidation to agnestin C probably via an epoxide, and rearrangement to either agnestin A or agnestin B directly, although agnestin A or agnestin B can also interconvert (PubMed:30746079). Within the cluster, AgnR1 is the only unassigned oxidoreductase present which could be involved in this conversion. However, AgnR1 does not seem to be involved in this step, and thus genes involved in the proposed oxidation/reduction may be located elsewhere on the genome (PubMed:30746079). Further agnestin A derivatives are probably formed by spontaneous decarboxylations, dehydrations and methanolysis reactions (PubMed:30746079).
  Evidence for the pathway: curator inference (PMID:30746079)
Member: Atrochrysone carboxylic acid synthase Agnpks1, gene Agnpks1, UniProt A0A411PQP9, EC 2.3.1.-
  holo-[ACP] + 8 malonyl-CoA + 8 H(+) => (3R)-atrochrysone 2-carbonyl-[ACP] + 8 CO2 + 8 CoA + 2 H2O [RHEA:64232] PMID:30746079
  Function: Non-reducing polyketide synthase; part of the gene cluster that mediates the biosynthesis of agnestins, dihydroxy-xanthone metabolites (PubMed:30746079). The pathway begins with the assembly and cyclization of atrochrysone thioester by the non-reducing polyketide synthase Agnpks1 (PubMed:30746079). The atrochrysone carboxyl ACP thioesterase AgnL7 then breaks the thioester bond and releases the atrochrysone carboxylic acid as the first enzyme-free intermediate (PubMed:30746079). The decarboxylase AgnL1 then catalyzes the concerted decarboxylation-elimination required to convert atochrysone carboxylic acid into emodin anthrone, which is further oxidized to emodin by the anthrone oxygenase AgnL2 (PubMed:30746079). Emodin then undergoes reduction catalyzed by the oxidoreductase AgnL4 to yield the dihydroquinone tautomer which is the substrate for reduction by the short chain dehydrogenase AgnL6 reduction to produce hydroxyketone, followed by AgnL8 dehydration and likely spontaneous autoxidation to chrysophanol (PubMed:30746079). Baeyer-Villiger oxidation by the oxidase AgnL3 leads to monodictyphenone via cleavage of the C-10/C-10a bond of chrysophanol (PubMed:30746079). Alternative cleavage at the C-4a/C-10 bond of chrysophanol also leads to the formation some cephalone F (PubMed:30746079). Further conversion to agnestins A and B, requires reduction to dihydro-monodictyphenone, oxidation to agnestin C probably via an epoxide, and rearrangement to either agnestin A or agnestin B directly, although agnestin A or agnestin B can also interconvert (PubMed:30746079). Within the cluster, AgnR1 is the only unassigned oxidoreductase present which could be involved in this conversion. However, AgnR1 does not seem to be involved in this step, and thus genes involved in the proposed oxidation/reduction may be located elsewhere on the genome (PubMed:30746079). Further agnestin A derivatives are probably formed by spontaneous decarboxylations, dehydrations and methanolysis reactions (PubMed:30746079).
  Evidence for the pathway: experimental (PMID:30746079)
